Organism: Porphyromonas gingivalis (strain ATCC BAA-308 / W83)

Sub-pathway: GMP from XMP (L-Gln route)
Step 1 of 1: GMP synthase [glutamine-hydrolyzing], gene guaA (PG_0589), UniProt Q7MWL9, EC 6.3.5.2
  XMP + L-glutamine + ATP + H2O = GMP + L-glutamate + AMP + diphosphate + 2 H(+) [RHEA:11680]
  Evidence for the pathway: by sequence model

Pathway: GMP biosynthesis (purine metabolism) in Porphyromonas gingivalis (strain ATCC BAA-308 / W83).
